2-hydroxy-5-methyl-cis,cis-muconic semialdehyde:NAD+ 6-oxidoreductase
KEGG reaction R05353

Equation:
2-Hydroxy-5-methyl-cis,cis-muconic semialdehyde + NAD+ + H2O <=> 2-Hydroxy-5-methyl-cis,cis-muconate + NADH + H+

Compounds:
H2O (C00001, H2O)
NAD+ (C00003, C21H28N7O14P2)
NADH (C00004, C21H29N7O14P2)
H+ (C00080, H)
2-Hydroxy-5-methyl-cis,cis-muconic semialdehyde (C06760, C7H8O4)
2-Hydroxy-5-methyl-cis,cis-muconate (C07478, C7H8O5)

Substrate-product pairs:
NAD+ / NADH (RC00001)
2-Hydroxy-5-methyl-cis,cis-muconic semialdehyde / 2-Hydroxy-5-methyl-cis,cis-muconate (RC00254)

Pathways:
Xylene degradation (map00622)
Metabolic pathways (map01100)
Microbial metabolism in diverse environments (map01120)
Degradation of aromatic compounds (map01220)

Modules:
Catechol meta-cleavage, catechol => acetyl-CoA / 4-methylcatechol => propanoyl-CoA (M00569)

Enzymes:
2-hydroxymuconate-6-semialdehyde dehydrogenase (EC 1.2.1.85)

Orthologs:
aminomuconate-semialdehyde/2-hydroxymuconate-6-semialdehyde dehydrogenase (dmpC, xylG, K10217)
